# NE11808
Type: synthetic organic

Targets:
1. farnesyl diphosphate synthase [FDPS] (inhibitor, inhibition; pKi 8.6; human; PMID 18327899)
2. farnesyl diphosphate synthase [FDPS] (inhibitor, inhibition; pKi 7.4; human; PMID 18327899)
3. farnesyl diphosphate synthase [FDPS] (inhibitor, inhibition; pIC50 6.7; human; PMID 18327899)
4. farnesyl diphosphate synthase [FDPS] (inhibitor, inhibition; pIC50 7.8; human; PMID 18327899)